MNXR110306: R06501

Reaction: beta-amyrin (MNXM1077) + O2 (MNXM735438) = soyasapogenol B (MNXM731989)
Mass and charge balanced.
Compounds:
- beta-amyrin (MNXM1077; chebi:10352), C30H50O, charge 0, SMILES CC1(C)CC[C@]2(C)CC[C@]3(C)C(=CC[C@@H]4[C@@]5(C)CC[C@H](O)C(C)(C)[C@@H]5CC[C@]43C)[C@@H]2C1
- O2 (MNXM735438; chebi:15379), O2, charge 0, SMILES O=O
- soyasapogenol B (MNXM731989; chebi:9209), C30H50O3, charge 0, SMILES CC1(C)C[C@@H](O)[C@]2(C)CC[C@]3(C)C(=CC[C@@H]4[C@@]5(C)CC[C@H](O)[C@](C)(CO)[C@@H]5CC[C@]43C)[C@@H]2C1

The same reaction in each source database:
- KEGG R06501: beta-Amyrin + Oxygen <=> Soyasapogenol B
- ModelSEED rxn04362 (R06501): O2 + beta-Amyrin = Soyasapogenol B
